RHEA:22336: betaine--homocysteine S-methyltransferase

Enzyme classification: EC 2.1.1.5, betaine--homocysteine S-methyltransferase
Equation: L-homocysteine + glycine betaine = N,N-dimethylglycine + L-methionine
Left side:
- L-homocysteine [L-homocysteine zwitterion]: CHEBI:58199; formula C4H9NO2S, charge 0; SMILES [NH3+][C@@H](CCS)C(=O)[O-]
- glycine betaine: CHEBI:17750; formula C5H11NO2, charge 0; SMILES C[N+](C)(C)CC(=O)[O-]
Right side:
- N,N-dimethylglycine [N,N-dimethylglycine zwitterion]: CHEBI:58251; formula C4H9NO2, charge 0; SMILES C[NH+](C)CC(=O)[O-]
- L-methionine [L-methionine zwitterion]: CHEBI:57844; formula C5H11NO2S, charge 0; SMILES CSCC[C@H]([NH3+])C(=O)[O-]
Reaction SMILES (left to right): [NH3+][C@@H](CCS)C(=O)[O-].C[N+](C)(C)CC(=O)[O-]>>C[NH+](C)CC(=O)[O-].CSCC[C@H]([NH3+])C(=O)[O-]
Status: approved, chemically balanced.
Gene Ontology function: GO:0047150 betaine-homocysteine S-methyltransferase activity
Cross-references: MetaCyc 2.1.1.5-RXN; Reactome R-HSA-1614654.5; KEGG R02821

Enzymes curated in Swiss-Prot (10 proteins, 10 organisms):
- Homo sapiens (Human): BHMT, Betaine--homocysteine S-methyltransferase 1 (Q93088; physiological direction left-to-right; experimental; PMID:10529246, PMID:8798461, PMID:9681996)
- Rattus norvegicus (Rat): Bhmt, Betaine--homocysteine S-methyltransferase 1 (O09171; physiological direction left-to-right; experimental; PMID:12487625, PMID:28288879)
- Sus scrofa (Pig): BHMT, Betaine--homocysteine S-methyltransferase 1 (Q95332; physiological direction left-to-right; experimental; PMID:8798461)
- Bos taurus (Bovine): BHMT, Betaine--homocysteine S-methyltransferase 1 (Q5I597; physiological direction left-to-right; by similarity)
- Danio rerio (Zebrafish) (Brachydanio rerio): bhmt, Betaine--homocysteine S-methyltransferase 1 (Q32LQ4)
- Drosophila melanogaster (Fruit fly): Bhmt, Betaine-homocysteine S-methyltransferase (Q9VJ31; physiological direction left-to-right; by similarity)
- Mus musculus (Mouse): Bhmt, Betaine--homocysteine S-methyltransferase 1 (O35490; physiological direction left-to-right; by similarity)
- Pongo abelii (Sumatran orangutan) (Pongo pygmaeus abelii): BHMT, Betaine--homocysteine S-methyltransferase 1 (Q5RFG2; physiological direction left-to-right; by similarity)
- Xenopus laevis (African clawed frog): bhmt, Betaine--homocysteine S-methyltransferase 1 (Q5XGM3)
- Xenopus tropicalis (Western clawed frog) (Silurana tropicalis): bhmt, Betaine--homocysteine S-methyltransferase 1 (Q5M8Z0)

Literature: PMID:15122900, PMID:12220488
